Model Exported from COBRA Toolbox (BioModels MODEL2408040004): Methane metabolism
Organism: an unnamed organism
1 reaction and 1 gene.

- Carbon dioxide + Hydron + NADPH → Formate + NADP+ in the cytoplasm. FOLATE24 (EC 1.17.1.10), encoded by COBRAProtein331. Closed in the default model.